MNXR168167: reaction in the MetaNetX namespace

Reaction: (9Z)-tetradecenoyl-CoA + malonyl-CoA + H(+) = CO2 + 3-oxo-(11Z)-hexadecenoyl-CoA + CoA
Mass and charge balanced.

The same reaction in each source database:
- Rhea 42356: (9Z)-tetradecenoyl-CoA + malonyl-CoA + H(+) = 3-oxo-(11Z)-hexadecenoyl-CoA + CO2 + CoA
